Organism: Mus musculus
Source: miRTarBase
Content: experimentally tested microRNA to target interactions; genes are those of the organism named

Weak evidence from HITS-CLIP聽, PMID 24038734 (1):
- Vmp1 (vacuole membrane protein 1)

microRNA: hsa-miR-4709-5p
